Pathway figure: Biosynthetic pathway of cysteinyl leukotrienes (cysLTs) and cross regulation of their receptors
Paper: Cysteinyl Leukotrienes in Eosinophil Biology: Functional Roles and Therapeutic Perspectives in Eosinophilic Disorders. Glaucia A. Thompson-Souza, et al. Front Med (Lausanne). 2017;4:106. PMC5515036, F1
Possible Homo sapiens genes, matched automatically to the figure's text: LTA, LTB, GPR17
Possible Mus musculus genes, matched automatically to the figure's text: Lta, Ltb, Gpr17

Caption: Biosynthetic pathway of cysteinyl leukotrienes (cysLTs) and cross regulation of their receptors. Arachidonic acid (AA) is released from the plasma membrane by a cytosolic phospholipase A2 (cPLA2). To form cysLTs, 5-lipoxygenase-activating protein (FLAP) presents AA to 5-lipoxygenase (5-LO) leading to the formation of leukotriene (LT) A4. LTA4 is rapidly metabolized either to produce LTB4 by the act of LTA4 hydrolase (LTA4-H) or to generate LTC4 by the action of LTC4 synthase (LTC4-S). LTC4 is further enzymatically transformed to LTD4 and LTE4. CysLT2R or GPR17 and PKC-dependent phosphorylation by P2Y receptors inhibit CysLT1R function. P2Y12 receptor (P2Y12R) was primarily identified as a LTE4 ligand, but other studies have suggested that LTE4 does not activate intracellular signaling by acting through P2Y12R. More recently, GPR99 has been suggested as a new receptor sensitive to LTE4.
